Smallbone2013 - Yeast metabolic model with modular rate law, merged with Pritchard 2002 (BioModels BIOMD0000000473): Histidine metabolism
Organism: Saccharomyces cerevisiae S288C
8 reactions.
The model assigns no subsystems; reactions are grouped by the KEGG pathway of their KEGG reaction, so a group may be only a fragment of its pathway.

reaction | equation | compartment | EC | gene rule | PMID
r_0225: ATP phosphoribosyltransferase | ATP + PRPP <=> 5-phosphoribosyl-ATP + diphosphate | cell | - | - | -
r_0910: phosphoribosyl-ATP pyrophosphatase | 5-phosphoribosyl-ATP <=> 1-(5-phosphoribosyl)-5'-AMP + diphosphate | cell | - | - | -
r_0909: phosphoribosyl-AMP cyclohydrolase | 1-(5-phosphoribosyl)-5'-AMP <=> 1-(5-phospho-D-ribosyl)-5-[(5-phospho-D-ribosylamino)methylideneamino]imidazole-4-carboxamide | cell | - | - | -
r_0007: 1-(5-phosphoribosyl)-5-[(5-phosphoribosylamino)methylideneamino)imidazole-4-carboxamide isomerase | 1-(5-phospho-D-ribosyl)-5-[(5-phospho-D-ribosylamino)methylideneamino]imidazole-4-carboxamide <=> 5-[(5-phospho-1-deoxy-D-ribulos-1-ylamino)methylideneamino]-1-(5-phospho-D-ribosyl)imidazole-4-carboxamide | cell | - | - | -
r_0563: Imidazole-glycerol-3-phosphate synthase | 5-[(5-phospho-1-deoxy-D-ribulos-1-ylamino)methylideneamino]-1-(5-phospho-D-ribosyl)imidazole-4-carboxamide + L-glutamine <=> AICAR + D-erythro-1-(imidazol-4-yl)glycerol 3-phosphate + L-glutamate | cell | - | - | -
r_0564: imidazoleglycerol-phosphate dehydratase | D-erythro-1-(imidazol-4-yl)glycerol 3-phosphate <=> 3-(imidazol-4-yl)-2-oxopropyl dihydrogen phosphate | cell | - | - | -
r_0538: histidinol-phosphate transaminase | 3-(imidazol-4-yl)-2-oxopropyl dihydrogen phosphate + L-glutamate <=> 2-oxoglutarate + L-histidinol phosphate | cell | - | - | -
r_0537: histidinol-phosphatase | L-histidinol phosphate <=> L-histidinol + phosphate | cell | - | - | -